Causal activity model. Organism: Mus musculus.

1. activity of Ext1 [mutant phenotype: PMID 20080592]
   is causally upstream of or within step 2 (chondrocyte proliferation) [mutant phenotype: PMID 20080592]

2. chondrocyte proliferation
   part of: bone development [PMID 20080592]

3. activity of Ext1 [mutant phenotype: PMID 20080592]
   is causally upstream of or within heparan sulfate proteoglycan biosynthetic process [mutant phenotype: PMID 20080592]

4. activity of Ext1 [mutant phenotype: PMID 20080592]
   is causally upstream of or within gastrulation [mutant phenotype: PMID 20080592] (at E7.0. We detected 4 of 10 embryos that were small and had failed to undergo gastrulation)

5. activity of Ext1 [mutant phenotype: PMID 20080592]
   is causally upstream of or within step 6 (bone morphogenesis) [mutant phenotype: PMID 20080592] (Both described osteochondroma morphologies, pedunculated and sessile, were observed)

6. bone morphogenesis
   part of: bone development [PMID 20080592]

Gene products: Ext1

Model: Mouse Ext1 PMID:20080592